A mathematical model (Homo sapiens)

Compartments: plasma (size 1)

Species
- T: initial 180000. uninfected T-cells
- T*: symbol T_i; initial 1675. infected T-cells
- V_I: initial 134000. infectious virius (V I )
- V_NI: initial 0. non-infectious virus (V NI )

Reactions
1. creation of T-cells: (nothing) => T
   rate = lambda * plasma
2. loss of uninfected T-cell: T => (nothing)
   rate = delta1 * T * plasma
3. T-cell infection: T => T*
   modifier: V_I (raises the rate)
   rate = k * V_I * T * plasma
4. infected T-cell lysis: T* => (nothing)
   rate = delta * T_i * plasma
5. release of infectious virions on lysis: (nothing) => V_I
   modifier: T* (raises the rate)
   rate = (1 - np) * N * delta * T_i * plasma
6. release of non infectious virions on lysis: (nothing) => V_NI
   modifier: T* (raises the rate)
   rate = np * N * delta * T_i * plasma
7. clearance of infectious virions: V_I => (nothing)
   rate = c * V_I * plasma
8. non-infect. virion clearance: V_NI => (nothing)
   rate = c * V_NI * plasma

Rules and equations
- HIV = V_I + V_NI

Parameters
k = 3.43e-08 ml per (item*day); delta = 0.5 per day; N = 480 virions per cell; c = 3 per day; np = 0.1; lambda = 10 items per (ml*day); delta1 = 0.03 per day

This is Nelson2000_HIV-1_general_model (BioModels BIOMD0000000875, file MODEL8268650277_url.xml).

Organism: Homo sapiens
Publication: PMID 10701304
Annotated as: GO:0042493, DOID:526

This is the general model without delay described by the equation system (1) in: A model of HIV-1 pathogenesis that includes an intracellular delay.
Nelson PW, Murray JD, Perelson AS; Math Biosci. 2000 Feb;163(2):201-15. PMID: 10701304 ; doi: 10.1016/S0025-5564(99)00055-3
Abstract:
Mathematical modeling combined with experimental measurements have yielded important insights into HIV-1 pathogenesis. For example, data from experiments in which HIV-infected patients are given potent antiretroviral drugs that perturb the infection process have been used to estimate kinetic parameters underlying HIV infection. Many of the models used to analyze data have assumed drug treatments to be completely efficacious and that upon infection a cell instantly begins producing virus. We consider a model that allows for less then perfect drug effects and which includes a delay in the initiation of virus production. We present detailed analysis of this delay differential equation model and compare the results to a model without delay. Our analysis shows that when drug efficacy is less than 100%, as may be the case in vivo, the predicted rate of decline in plasma virus concentration depends on three factors: the death rate of virus producing cells, the efficacy of therapy, and the length of the delay. Thus, previous estimates of infected cell loss rates can be improved upon by considering more realistic models of viral infection.
Author Keywords: HIV; Delay; Viral life cycle; T-cells
As there are no results given for this model in the article it cannot be checked for MIRIAM compliance. The SBML file should be equivalent to the described ODE file though.